Chorismate biosynthesis in Solibacter usitatus (strain Ellin6076)

Class: Metabolic intermediate biosynthesis

Sub-pathway: chorismate from D-erythrose 4-phosphate and phosphoenolpyruvate
Step 2 of 7: 3-dehydroquinate synthase, gene aroB (Acid_7344), UniProt Q01Q15, EC 4.2.3.4
  7-phospho-2-dehydro-3-deoxy-D-arabino-heptonate = 3-dehydroquinate + phosphate [RHEA:21968]
  Cofactors: Co(2+), Zn(2+), NAD(+)
  Location: Cytoplasm
  Function: Catalyzes the conversion of 3-deoxy-D-arabino-heptulosonate 7-phosphate (DAHP) to dehydroquinate (DHQ).
  Evidence for the pathway: by sequence model
Step 6 of 7: 3-phosphoshikimate 1-carboxyvinyltransferase, gene aroA (Acid_7333), UniProt Q01Q26, EC 2.5.1.19
  3-phosphoshikimate + phosphoenolpyruvate => 5-O-(1-carboxyvinyl)-3-phosphoshikimate + phosphate [RHEA:21256]
  Location: Cytoplasm
  Function: Catalyzes the transfer of the enolpyruvyl moiety of phosphoenolpyruvate (PEP) to the 5-hydroxyl of shikimate-3-phosphate (S3P) to produce enolpyruvyl shikimate-3-phosphate and inorganic phosphate.
  Evidence for the pathway: by sequence model
Step 7 of 7: Chorismate synthase, gene aroC (Acid_2745), UniProt Q023V7, EC 4.2.3.5
  5-O-(1-carboxyvinyl)-3-phosphoshikimate = chorismate + phosphate [RHEA:21020]
  Cofactors: FMNH2
  Evidence for the pathway: by sequence model
